a 2-[(2R,5R,6R)-2-hydroxy-5,6-dimethyl-4-methylideneoxan-2-yl]acetyl-[PedI polyketide synthase] (cpd48876) in ModelSEED biochemistry

formula C24H40N3O11PR2S, charge 0; SMILES *[NH2+][C@@H](COP(=O)([O-])OCC(C)(C)[C@@H](O)C(=O)NCCC(=O)NCCSC(=O)C[C@@]1(O)CC(=C)[C@@H](C)[C@@H](C)O1)C(*)=O

MetaCyc PedI-intermediate-5

Formed in:
- H+ + a malonyl-[PedD acyl-carrier protein] + (4R,5R)-5-hydroxy-4-methyl-3-methylidenehexanoyl-[PedI polyketide synthase] <=> CO2 + a holo [PedD acyl-carrier protein] + a 2-[(2R,5R,6R)-2-hydroxy-5,6-dimethyl-4-methylideneoxan-2-yl]acetyl-[PedI polyketide synthase] (rxn57936)
Consumed in:
- ATP + Glycine + a holo [PedF polyketide synthase] + a 2-[(2R,5R,6R)-2-hydroxy-5,6-dimethyl-4-methylideneoxan-2-yl]acetyl-[PedI polyketide synthase] <=> PPi + AMP + H+ + a 2-{2-[(2R,5R,6R)-2-hydroxy-5,6-dimethyl-4-methylideneoxan-2-yl]acetamido}acetyl-[PedF polyketide synthase] + a holo [PedI polyketide synthase] (rxn58217)
- ATP + 4 NADPH + 2 S-Adenosyl-L-methionine + Glycine + 5 H+ + 4 a malonyl-[PedD acyl-carrier protein] + a holo [PedF polyketide synthase] + a 2-[(2R,5R,6R)-2-hydroxy-5,6-dimethyl-4-methylideneoxan-2-yl]acetyl-[PedI polyketide synthase] <=> H2O + 4 NADP + 4 CO2 + PPi + AMP + 2 S-Adenosyl-homocysteine + 4 a holo [PedD acyl-carrier protein] + a (3S)-3-hydroxy-4-[(4R,6S)-4-hydroxy-6-({2-[(2R,5R,6R)-2-hydroxy-5,6-dimethyl-4-methylideneoxan-2-yl]acetamido}methyl)-3,3-dimethyloxan-2-yl]butanoyl-[PedF polyketide synthase] + a holo [PedI polyketide synthase] (rxn58336)